# Pcdh1
Organism: Mus musculus

Ligands in cell-cell communication lists:
- Apoa1 (Apolipoprotein A-I): listed by NicheNet v1; predicted
- Klk1b22 (Kallikrein 1-related peptidase b22): listed by NicheNet v1; predicted